Rps6kb1 (ribosomal protein S6 kinase B1)
Rattus norvegicus, PhosphoSitePlus regulatory sites

Protein type: EC 2.7.11.1; KINASE; Kinase, protein; Protein kinase, AGC; Protein kinase, Ser/Thr (non-receptor); Translation
UniProt: P67999-2

Modified sites with a known effect (11):
- S17 phosphorylation: DQPEDAGsEDELEEG | function: molecular association, regulation | protein binding: Exportin-1 (induced) | PMID 16895915
- S40 phosphorylation: DQPEDAGsEDELEEG | function: molecular association, regulation | protein binding: Exportin-1 (induced) | PMID 16895915
- T252 phosphorylation: HDGTVTHtFCGTIEY | domain Pkinase | function: enzymatic activity, induced | PMID 7777579; 9632736
- T389 phosphorylation: NQVFLGFtYVAPSVL | domain Pkinase_C | function: protein degradation; enzymatic activity, induced | process: signaling pathway regulation | note: degradation of IRS1/2; mTOR pathway | PMID 19435852; 24961241
- T412 phosphorylation: NQVFLGFtYVAPSVL | domain Pkinase_C | function: enzymatic activity, induced | process: cell growth, induced | PMID 11516946; 11705993; 11861821; 15774499; 17220300; 36224569; 37873631; 9632736
- T421 phosphorylation: RFIGSPRtPVSPVKF | function: activity, induced | process: cell growth, altered | note: PI3K, Akt and mTOR activation are required for 5-HT-induced proliferatioin. Wortmanin LY294002 and NL-71-101 dose-dependently inhibited 5HT induced proliferation. | PMID 16195541
- S424 phosphorylation: GSPRTPVsPVKFSPG | function: activity, induced | process: cell growth, altered | note: PI3K, Akt and mTOR activation are required for 5-HT-induced proliferatioin. Wortmanin LY294002 and NL-71-101 dose-dependently inhibited 5HT induced proliferation. | PMID 16195541
- S434 phosphorylation: SFEPKIRsPRRFIGS | function: phosphorylation; enzymatic activity, induced | process: cytoskeletal reorganization | note: dendritic spine morphogenesis; required for p70S6K T412 phosphorylation which leads to enzymatic activation | PMID 17220300; 25903132
- T444 phosphorylation: RFIGSPRtPVSPVKF | function: enzymatic activity, induced | PMID 11705993; 15774499
- S447 phosphorylation: GSPRTPVsPVKFSPG | function: enzymatic activity, induced | PMID 11705993; 15774499
- S452 phosphorylation: PVSPVKFsPGDFWGR | function: enzymatic activity, induced | note: Quadruple mutant was 20% protected  from inactivation by glucocorticoids. | PMID 11705993
